Regulator: NPY5R
Type: protein
Organism: Homo sapiens
Identifier: Q15761
Protein name: Neuropeptide Y receptor type 5

Targets:
NPY5R up-regulates the activity of GNAO1 by binding. PMID 35302493, PMID 37742189
NPY5R up-regulates the activity of GNAZ by binding. PMID 35302493